Pathway figure: This schematic diagram shows the active GLP-1R induced mechanisms that enhance DNA repair efficiency and neuronal survival
Paper: The Emerging Role of GLP-1 Receptors in DNA Repair: Implications in Neurological Disorders. Jenq-Lin Yang, et al. Int J Mol Sci. 2017 Sep;18(9):1861. PMC5618510, F2
Possible Homo sapiens genes, matched automatically to the figure's text: PIK3R6, PIK3CB, APEX1, PIK3R5, PIK3R4, PIK3CA, PIK3CG, PIK3CD, PIK3R3

Caption: This schematic diagram shows the active GLP-1R induced mechanisms that enhance DNA repair efficiency and neuronal survival. The stimulation of GLP-1R enhances APE1 expression and increases DNA repair via the PI3K-AKT-mediated signaling pathway. The greater DNA repair efficiency provides better genomic integrity and greater neuronal viability. Red arrow: increased activity.
